Relations of Homo sapiens MRPS17 in Comparative Toxicogenomics Database, through Pathway Commons
This database curates links between chemicals and genes. Its gene-to-gene pairs are inferred by rule, often only because both genes are linked to the same chemical, so the cited papers may not show a direct effect.

MRPS17 has its expression controlled by FGF2 [PMID 37664457]; INS [PMID 28628672].
MRPS17 has its state changed by AQP7 [PMID 11972053, 32406909]; AQP9 [PMID 11972053, 19341753, 32406909]; AS3MT [PMID 28537708, 32406909]; CTSL [PMID 23968587, 32406909]; GSTO1 [PMID 16930657, 32406909]; PNP [PMID 12928150, 19248796, 32406909]; SLCO1B1 [PMID 16479312, 32406909].
MRPS17 is affected by 2-methylcholine [PMID 21179406]; 3-isobutyl-1-methyl-7H-xanthine [PMID 28628672]; Arsenic [PMID 25304211]; Bisphenol B [PMID 34186270]; Zinc deficiency [PMID 22171008]; all-trans-retinoic acid [PMID 33167477]; arsenite(3-) [PMID 32406909]; atrazine [PMID 22378314]; azoxystrobin [PMID 33512557]; bisphenol A [PMID 33670352, 34186270]; bisphenol F [PMID 28628672, 34186270]; butan-1-ol [PMID 29432896]; caffeine [PMID 35688186]; copper(II) sulfate [PMID 19549813]; dexamethasone [PMID 28628672]; dicrotophos [PMID 28302478]; disodium selenite [PMID 18175754]; glycidyl methacrylate [PMID 36641056]; hydrogen peroxide [PMID 20044591]; indometacin [PMID 28628672]; ivermectin [PMID 32959892]; leflunomide [PMID 28988120, 29427785]; picoxystrobin [PMID 33512557]; pyrimidifen [PMID 33512557]; ribonucleotide.
MRPS17 is affected by rotenone [PMID 33512557]; temozolomide [PMID 31758290]; tris(2-butoxyethyl) phosphate [PMID 29024780]; tunicamycin [PMID 29453283]; urethane [PMID 28818685].
MRPS17 is in a complex with G3BP1.